Triosephosphate isomerase (Aldose 1-epimerase, Solyc02g087800.2, UniProt K4BBT6)

Organism: not recorded
Copies in the complex: 2

Reactions catalysed
Dihydroxyacetone phosphate <=> D-Glyceraldehyde 3-phosphate

Function
Converts alpha-aldose to the beta-anomer.